MNXR193159: reaction in the MetaNetX namespace

Reaction: 2,5-seco-3,4-dinorandrost-1,5,17-trione = 3-[(3aS,4S,7aS)-7a-methyl-1,5-dioxo-octahydro-1H-inden-4-yl]propanoate
Not balanced or not checked.

The same reaction in each source database:
- MetaCyc RXN-21479: 2,5-seco-3,4-dinorandrost-1,5,17-trione => 3-[(3aS,4S,7aS)-7a-methyl-1,5-dioxo-octahydro-1H-inden-4-yl]propanoate
